Type: protein
Organism: Homo sapiens

Curated causal relations that act on it:
1. RAB5A (Ras-related protein Rab-5A) up-regulates the activity of [this protein] by binding.
  Evidence (PMID 30021164; Homo sapiens): The N terminus of [this protein] binds to the endosomal Rab5, and its C terminus, including the COMMD domain, binds to the cytoskeletal scaffolding.

Regulated entity: COMMD5
Identifier: Q9GZQ3
Protein name: COMM domain-containing protein 5